Bad (BCL2-associated agonist of cell death)
Mus musculus, PhosphoSitePlus regulatory sites

Protein type: Apoptosis
UniProt: Q61337

Modified sites with a known effect (7):
- S26 phosphorylation: KSDPGIRsLGSDAGG | function: molecular association, regulation; intracellular localization; activity, inhibited; phosphorylation | process: apoptosis, inhibited | protein binding: 14-3-3 beta (induced); Bcl-xL (disrupted) | note: induces phosphorylation at S112, S136 and S155 | PMID 23332762
- S112 phosphorylation: ETRSRHSsYPAGTEE | domain Bcl-2_BAD | function: activity, induced; molecular association, regulation; intracellular localization | process: apoptosis, altered; apoptosis, inhibited | protein binding: Bcl-xL (effect not reported); JNK1 (disrupted); 14-3-3 epsilon (induced); PKACA (induced); 14-3-3 beta (effect not reported); 14-3-3 beta (induced); PPP2CA (induced); Bcl-2 (disrupted); PKCA (induced); Bcl-xL (disrupted) | PMID 10230394; 10521512; 10574959; 10611223; 10777478; 10837486; 10887134; 10996800; 11583580; 11717309; 11983683; 12897128; 12944463; 12954615; 14670836; 15123689; 15280015; 15849194; 16009721; 16103085; 19217411; 19915011; 22103330; 23332762; 8929531
- S128 phosphorylation: EGMEEELsPFRGRSR | domain Bcl-2_BAD | function: molecular association, regulation | process: apoptosis, induced | protein binding: 14-3-3 zeta (disrupted) | PMID 12189144; 15901741
- S136 phosphorylation: PFRGRSRsAPPNLWA | domain Bcl-2_BAD | function: activity, induced; molecular association, regulation; intracellular localization; activity, inhibited; phosphorylation | process: apoptosis, altered; apoptosis, inhibited; cell growth, altered | protein binding: Bcl-xL (effect not reported); JNK1 (disrupted); 14-3-3 zeta (induced); PKACA (induced); 14-3-3 beta (effect not reported); PPP2CA (induced); 14-3-3 beta (induced); 14-3-3 theta (induced); Bcl-2 (disrupted); PKCA (induced); Bcl-xL (disrupted) | PMID 10611223; 10777478; 10887134; 10949026; 10996800; 11526496; 11723239; 12754297; 12897128; 12944463; 14670836; 15123689; 16009721; 16103085; 16403219; 19217411; 20813501; 22103330; 23332762; 34023385; 8929531; 9346240; 9651683
- S155 phosphorylation: GRELRRMsDEFEGSF | domain Bcl-2_BAD | function: molecular association, regulation; intracellular localization | process: apoptosis, altered; apoptosis, inhibited | protein binding: 14-3-3 gamma (induced); Bcl-xL (disrupted) | note: glucokinase activation, protection of islet survival | PMID 10837473; 10837486; 10880354; 10949026; 10996800; 11114542; 11717309; 12754297; 12944463; 15123689; 17535812; 20043968; 22103330; 23332762; 25640178
- S170 phosphorylation: KGLPRPKsAGTATQM | domain Bcl-2_BAD | process: cell cycle regulation; cell growth, inhibited; apoptosis, inhibited | PMID 11717309; 22103330
- T201 phosphorylation: NLGKGGStPSQ____ | domain Bcl-2_BAD | function: activity, induced; molecular association, regulation | process: apoptosis, inhibited | protein binding: Bcl-xL (disrupted) | PMID 14967141; 18469002
